Organism: Homo sapiens

Complexes listed under this subunit:
1. [this subunit] x3 [PDB; PDB:7qs0]

Subunit: TRIM10